EC 6.1.1.1: tyrosine-tRNA ligase (BRENDA) (part 3 of 7)
Reaction: ATP + L-tyrosine + tRNATyr = AMP + diphosphate + L-tyrosyl-tRNATyr

Protein in Homo sapiens: the enzyme's C-terminal domain is a endothelial monocyte activating polypeptide II-like, i.e. an EMAP II-like, protein with cytokine activity [Ewalt 2002]; studied in [Austin 2002a, Austin 2002b, Jordanova 2006, Bonnefond 2007, Bonnefond 2008, Storkebaum 2009, Vo 2011, Ling 2014, Tsukahara 2018]; gene TyrS [Jia 2003]; YARS2 (Q9Y2Z4) [Bonnefond 2005]; YARS1 (P54577) [Kapoor 2009, Savytskyi 2013, Wei 2016]
Reaction and mechanism in Homo sapiens: ATP + L-tyrosine + tRNATyr = AMP + diphosphate + L-tyrosyl-tRNATyr (S224 and S226 are involved in the catalytic mechanism, the sequence 222KKSSS226, termed KMSSS motif, stabilizes the the transition state for the tyrosine activation reactionby interacting with the diphosphate moiety of ATP) [Austin 2002b]; ATP + L-tyrosine + tRNATyr = AMP + diphosphate + L-tyrosyl-tRNATyr (functional importance of Ser200 in the catalytic domain in line with an involvement of A73 rather than N1-N72 in tyrosine identity, active site structure, role of clusters 1 and 2 in tRNATyr acceptor arm) [Bonnefond 2007]
Natural substrates and products in Homo sapiens: ATP + tyrosine + tRNATyr -> AMP + Tyr-tRNATyr + diphosphate [Ewalt 2002]; the enzyme's C-terminal domain, an EMAP II-like protein, is active in angiogenesis pathways and stimulates immune cells, when cleaved off the enzyme, it stimulates blood vessel development [Ewalt 2002]; ATP + tyrosine + tRNATyr <=> AMP + Tyr-tRNATyr + diphosphate [Austin 2002a]; ATP + L-tyrosine + tRNATyr <=> AMP + L-Tyr-tRNATyr + diphosphate [Austin 2002b]; ATP + L-tyrosine + tRNATyr -> AMP + L-Tyr-tRNATyr + diphosphate [Jia 2003]; ATP + L-tyrosine + tRNATyr -> AMP + diphosphate + L-tyrosyl-tRNATyr [Jordanova 2006, Bonnefond 2007, Kapoor 2009, Storkebaum 2009, Savytskyi 2013, Tsukahara 2018]; TyrRS deficiency is involved in the autosomal dominant intermediate Charcot-Marie-Tooth neuropathy type C disorder, overview [Jordanova 2006]
Substrates and products in Homo sapiens: ATP + L-tyrosine + tRNATyr <=> AMP + L-Tyr-tRNATyr + diphosphate (2-step reaction mechanism, 1. activation of the amino acid by MgATP2- to form an enzyme-bound aminoacyl-adenylate intermediate, 2. transfer of the amino acid to the 3'-end of its cognate tRNATyr) [Austin 2002b]; ATP + L-tyrosine + tRNATyr -> AMP + L-Tyr-tRNATyr + diphosphate (2-step reaction, 1. activation of L-tyrosine with ATP to form L-Tyr-AMP, 2. transfer of the tyrosyl-group to tRNATyr) [Jia 2003]; ATP + L-tyrosine + tRNATyr -> AMP + L-Tyr-tRNATyr + diphosphate (the enzyme aminoacylates Escherichia coli tRNA as well as in vitro transcribed human mitochondrial tRNAs) [Bonnefond 2005]; ATP + L-tyrosine + tRNATyr -> AMP + diphosphate + L-tyrosyl-tRNATyr [Bonnefond 2008]; ATP + L-tyrosine + tRNATyr + A22G mutated tRNATyr transcript -> ? [Bonnefond 2008]; ATP + L-tyrosine + tRNATyr + G15A mutated tRNATyr transcript -> ? [Bonnefond 2008]; ATP + L-tyrosine + tRNATyr + U54C mutated tRNATyr transcript -> ? [Bonnefond 2008]; recombinant hTyrRS also synthesizes kyotorphin from tyrosine, arginine, and ATP, cf. EC 6.3.2.24 [Tsukahara 2018]
Cofactors in Homo sapiens: ATP [Ewalt 2002, Austin 2002b, Jia 2003, Jordanova 2006, Bonnefond 2007, Kapoor 2009, Storkebaum 2009, Savytskyi 2013, Tsukahara 2018]; ATP (dependent on) [Austin 2002a]
Metals and ions in Homo sapiens: K+ (dependent on, required for catalysis of the tyrosine activation step, 260fold increase of the froward reaction constant) [Austin 2002a]; Mg2+ (required) [Austin 2002a, Austin 2002b, Tsukahara 2018]; K+ (activates the wild-type enzyme and mutants S225A and K231A, no interaction with the KMSSS motif) [Austin 2002b]; Mg2+ [Jia 2003, Jordanova 2006, Bonnefond 2007]
KM in Homo sapiens: fluorescence emission measurement for determination of steady-state kinetics for the His-tagged and the non-His-tagged recombinant enzyme [Austin 2002a]; 0.021 mM for L-tyrosine (pH 7.5, 25°C, mutant S225A) [Austin 2002b]; 0.03 mM for L-tyrosine (pH 7.5, 25°C, mutant K231A) [Austin 2002b]; 0.034 mM for L-tyrosine (pH 7.5, 25°C, wild-type enzyme) [Austin 2002b]; 0.042 mM for L-tyrosine (pH 7.5, 25°C, mutant S226A) [Austin 2002b]; 0.05 mM for L-tyrosine (pH 7.5, 25°C, mutant S224A) [Austin 2002b]; 3 mM for ATP (pH 7.5, 25°C, mutant S225A and mutant K231A) [Austin 2002b]; 4 mM for ATP (pH 7.5, 25°C, wild-type enzyme and mutant S224A) [Austin 2002b]; 4.1 mM for ATP (pH 7.5, 25°C, mutant S226A) [Austin 2002b]; 22 mM for K+ (pH 7.5, 25°C, mutant S226A) [Austin 2002b]; 24 mM for K+ (pH 7.5, 25°C, mutant S224A) [Austin 2002b]; 30 mM for K+ (pH 7.5, 25°C, mutant S225A) [Austin 2002b]; 32 mM for K+ (pH 7.5, 25°C, wild-type enzyme) [Austin 2002b]; the C-terminal His-tag of the recombinant enzyme has little effect on the catalytic activity [Jia 2003]; 0.0003 mM for L-tyrosine (30°C, purified recombinant His-tagged enzyme) [Jia 2003]; 0.0009 mM for tRNATyr (30°C, purified recombinant His-tagged enzyme) [Jia 2003]; 0.00052 mM for tRNATyr (pH 7.6, 37°C, native Escherichia coli tRNATyr) [Bonnefond 2005]; 0.0048 mM for tRNATyr (pH 7.6, 37°C, human mitochondrial tRNATyr) [Bonnefond 2005]; 0.8 mM for G15A mutated tRNATyr transcript [Bonnefond 2008]; 1.6 mM for A22G mutated tRNATyr transcript [Bonnefond 2008]; 2.2 mM for U54C mutated tRNATyr transcript [Bonnefond 2008]; 4.8 mM for tRNATyr [Bonnefond 2008]
kcat in Homo sapiens: 0.78 s-1 for L-tyrosine (pH 7.5, 25°C, mutant S226A) [Austin 2002b]; 6 s-1 for L-tyrosine (pH 7.5, 25°C, mutant S224A) [Austin 2002b]; 6.08 s-1 for L-tyrosine (pH 7.5, 25°C, mutant S226A) [Austin 2002b]; 30 s-1 for L-tyrosine (pH 7.5, 25°C, mutant K231A) [Austin 2002b]; 31 s-1 for L-tyrosine (pH 7.5, 25°C, mutant S225A) [Austin 2002b]; 45 s-1 for L-tyrosine (pH 7.5, 25°C, wild-type enzyme) [Austin 2002b]; the C-terminal His-tag of the recombinant enzyme has little effect on the catalytic activity [Jia 2003]; 1.49 s-1 for L-tyrosine (30°C, purified recombinant His-tagged enzyme) [Jia 2003]; 6.08 s-1 for L-tyrosine (30°C, purified recombinant His-tagged enzyme) [Jia 2003]; 0.00003 s-1 for A22G mutated tRNATyr transcript [Bonnefond 2008]; 0.0002 s-1 for G15A mutated tRNATyr transcript [Bonnefond 2008]; 0.012 s-1 for U54C mutated tRNATyr transcript [Bonnefond 2008]; 0.046 s-1 for tRNATyr [Bonnefond 2008]
Specific activity in Homo sapiens: 0.0000076 µmol/min/mg (purified recombinant His-tagged enzyme) [Jia 2003]; in vitro tyrosylation efficiency is decreased 600fold for mutant A22G (mitochondrial gene mutation T5874C), 40fold for G15A (C5877T), and is without significant effect on U54C (A5843G) [Bonnefond 2008]
Function in Homo sapiens: dissociating quaternary structures regulating novel functions of other tRNA synthetases [Vo 2011]; physiological function (although native TyrRS has no known cytokine functions, natural proteolysis of secreted TyrRS releases TyrRSMini, which not only has the same aminoacylation activity as native TyrRS when occuring as a dimer, the monomer is inactive, but TyrRSMini also has strong activity for stimulating migration of polymorphonuclear leukocytes. The migration-stimulating activity is dependent on an ELR tripeptide motif, similar to that in CXC cytokines like IL-8, and also has the familiar bell-shaped concentration dependence seen for CXC cytokines. But TyrRSMini does not induce internalization of CXCR1/2. The TyrRSMini monomer is an agonist, while TyrRSMini dimer is an antagonist of induced PMN cell migration) [Vo 2011]; physiological function (the human TyrRS can be split into two fragments with distinct signaling activities. The N-terminal fragment is an IL-8-like cytokine whereas the C-terminal fragment is more similar to endothelial monocyte-activating polypeptide II (EMAP II). Therapeutic effect of recombinant human tyrosyl-tRNA synthetase (rhTyrRS) against development of thrombocytopenia in cyclophosphamide (CTX) treated mice. Recombinant hTyrRS promotes migration and aggregation of megakaryocytes to the bone marrow niche. 1 is particularly important for the adhesion. The N-terminal fragment of the recombinant TyrRS acts as a chemoattractant molecule for M-07e cells, it stimulates adhesion of THP-1 cells to HUVECs and plays a role in the transendothelial migration of megakaryocytes and thrombocytopoiesis. All mice pretreated with rhTyrRS show a dose-dependent increase in megakaryocytes localized to the sinusoids. Recombinant human TyrRS enhances survival of cyclophosphamide (CTX) treated mice, that the bone marrow endothelial cells may enhance survival of megakaryocytes in the presence of rhTyrRS pretreatment) [Ling 2014]; physiological function (tyrosyl-tRNA synthetase is a potential kyotorphin synthetase (i.e. tyrosine-arginine ligase, EC 6.3.2.24) in mammals) [Tsukahara 2018]
Localisation in Homo sapiens: the C-terminal EMAP II-like protein domain of the enzyme is probably responsible for mediation of enzyme export [Ewalt 2002]; mitochondrion (human mitochondrial and cytosolic enzymes are encoded by two different sets of genes) [Bonnefond 2005]; axon (axonal termini in differentiating primary motor neuron and neuroblastoma cultures) [Jordanova 2006]; subcellular localization of wild-type and mutant YARS, overview [Jordanova 2006]; mitochondrion (the mt-TyrRS is strictly mitochondrial, mitochondrial idiosyncrasies) [Bonnefond 2007]; mitochondrion [Bonnefond 2008]; cytoplasm [Storkebaum 2009, Wei 2016]
Source tissue in Homo sapiens: 95D cell (lung cancer giant-cell strain) [Jia 2003]; brain [Jordanova 2006, Tsukahara 2018]; YARS is expressed ubiquitously, in neuronal cells making extensions, the enzyme is located at outgrowth behaving like an early polarity maker, overview [Jordanova 2006]; neuroblastoma cell (differentiating, YARS locates mostly in the granular structures of the growth cone, branch points and the most distal part of of projecting neurites, co-localization with synaptophysin) [Jordanova 2006]; neuron (e.g. primary embryonic motor neurons) [Jordanova 2006]; SH-SY5Y cell [Jordanova 2006]; spinal cord [Jordanova 2006]; HUVEC cell [Kapoor 2009]; PMN cell [Kapoor 2009]; neuron [Storkebaum 2009]; brain (adult and fetal brain) [Wei 2016]; leukocyte (peripheral blood leukocytes) [Wei 2016]; lung [Wei 2016]; lymphocyte [Wei 2016]
Post-translational modification in Homo sapiens: proteolytic modification (the C-terminal domain of the enzyme, which has cytokine and angiogenic activity and stimulates immune cells, is isolated by proteolytic cleavage or alternative splicing, the mini enzyme is a stimulator of blood vessel development, the full-length enzyme is inactive) [Ewalt 2002]
Variants in Homo sapiens: K231A (site-directed mutagenesis, no effect on the catalytic activity of the enzyme) [Austin 2002b]; S224A (site-directed mutagenesis, 7.5fold decrease of the forward rate constant) [Austin 2002b]; S225A (site-directed mutagenesis, no effect on the catalytic activity of the enzyme) [Austin 2002b]; S226A (site-directed mutagenesis, 60fold decrease of the forward rate constant) [Austin 2002b]; E196K (naturally occuring mutation in the autosomal dominant intermediate Charcot-Marie-Tooth neuropathy type C disorder, the mutant enzyme shows reduced activity and specific distribution in the cell compared to the wild-type enzyme, no functional complementation of a Saccharomyces cerevisiae TYS1 mutant strain, the mutant shows altered distribution in neuronal cells compared to the wild-type enzyme when recombinantly expressed) [Jordanova 2006]; G41R (naturally occuring mutation in the autosomal dominant intermediate Charcot-Marie-Tooth neuropathy type C disorder, the mutant enzyme shows reduced activity and specific distribution in the cell compared to the wild-type enzyme, partial functional complementation of a Saccharomyces cerevisiae TYS1 mutant strain, the mutant shows altered distribution in neuronal cells compared to the wild-type enzyme when recombinantly expressed) [Jordanova 2006]; disrupted function and axonal distribution of the mutant enzyme in autosomal dominant intermediate Charcot-Marie-Tooth neuropathy type C, a common disorder of the peripheral nervous system, caused by demyelination or axonal degeneration or a combination of both, mutant families analysis, mutation analysis, phenotype, overview [Jordanova 2006]; M252A (site-directed mutagenesis, the mutant is fully active in ATP/diphosphate exchange, indicating that the site for tyrosyl-adenylate formation remains unperturbed upon mutation, tRNA mutant U73 is no more charged by mt-TyrRS upon Met252Ala mutation, the weak tyrosylation activity of tRNATyr with G73 is completely abolished, mutating Met252 shows only faint effects on wild-type and mutants mt-tRNATyr charging as compared to the wild-type enzyme) [Bonnefond 2007]; Q202A (site-directed mutagenesis, the mutant is fully active in ATP/diphosphate exchange, indicating that the site for tyrosyl-adenylate formation remains unperturbed upon mutation, the weak tyrosylation activity of tRNATyr with G73 is completely abolished, mutating Gln202 shows only faint effects on wild-type and mutants mt-tRNATyr charging as compared to the wild-type enzyme) [Bonnefond 2007]
Variants in Homo sapiens: S200A (site-directed mutagenesis, the mutant is fully active in ATP/diphosphate exchange, indicating that the site for tyrosyl-adenylate formation remains unperturbed upon mutation, replacing Ser200 with Glu completely abolishes tyrosylation activity of wild-type and mutated tRNATyr transcripts) [Bonnefond 2007]; mini-TyrRS_D173A (binding pocket variant, retains cytokine function) [Kapoor 2009]; mini-TyrRS_TyrRS(ELQ) (the surface helix encodes an ELR motif that functions like the ELR tripeptide in CXC cytokines, substitution of Arg93 to generate ELQ) [Kapoor 2009]; mini-TyrRS_TyrRS(EYR) (the surface helix encodes an ELR motif that functions like the ELR tripeptide in CXC cytokines, substitution of Leu92 to generate EYR) [Kapoor 2009]; mini-TyrRS_TyrRS(NLR) (the surface helix encodes an ELR motif that functions like the ELR tripeptide in CXC cytokines, substitution of Glu91 to generate NLR) [Kapoor 2009]; mini-TyrRS_Y39A (binding pocket variant, retains cytokine function) [Kapoor 2009]; mini-TyrRS_Y39A/D173A (binding pocket variant, retains cytokine function) [Kapoor 2009]; TyrRS_153-156delVKQV (dominant-intermediate Charcot-Marie-Tooth neuropathy associated mutation) [Storkebaum 2009]; TyrRS_E196K (dominant-intermediate Charcot-Marie-Tooth neuropathy associated mutation) [Storkebaum 2009]; TyrRS_G41R (dominant-intermediate Charcot-Marie-Tooth neuropathy associated mutation) [Storkebaum 2009]; two closely related, internally deleted, splice variants of homodimeric human tyrosyl-tRNA synthetase (TyrRS) are analyzed, in spite of both variants ablating a portion of the catalytic core and dimer-interface contacts of native TyrRS, each folded into a distinct stable structure. The internal deletion of TyrRSE2-4 splice variant gives an alternative, neomorphic dimer interface orthogonal to that of native TyrRS. One splice variant, TyrRSE2-4, is largely dimeric while the other is mostly monomeric. TyrRS SVs are specifically enriched in lymphocytes and lung tissue [Wei 2016]
Subunits in Homo sapiens: dimer (2 * 58000, SDS-PAGE) [Jia 2003]; dimer (2 * 51302, calculation from amino acid sequence) [Bonnefond 2005]; dimer (homodimeric mitochondrial enzyme crystal structure analysis, the active mutant mitochondrial enzyme, deprived of the C-terminal S4-like domain, resembles eubacterial TyrRSs with a canonical tyrosine-binding pocket and adenylate-binding residues typical of class I synthetases, mt-TyrRS shows an asymmetry propagating from the dimer interface toward the two catalytic sites and extremities of each subunit, structure comparisons with other TyrRSs, overview) [Bonnefond 2007]; dimer [Savytskyi 2013]; homodimer [Wei 2016]; x * 59000, recombinant His6-tagged enzyme, SDS-PAGE [Tsukahara 2018]
Molecular weight in Homo sapiens: 58000 Da (2 * 58000, SDS-PAGE) [Jia 2003]; 51302 Da (2 * 51302, calculation from amino acid sequence) [Bonnefond 2005]; 130000 Da (gel filtration) [Bonnefond 2005]
pH optimum in Homo sapiens: 7.5 (assay at) [Austin 2002a, Austin 2002b]; 7.6 (assay at) [Jordanova 2006, Bonnefond 2008]; 7.5 (aminoacylation assay) [Kapoor 2009]; 7.4 (adhesion assay at) [Ling 2014]; 7.8 (assay at) [Wei 2016]
Temperature optimum in Homo sapiens: 25 °C (assay at) [Austin 2002a, Austin 2002b]; 30 °C (assay at) [Jia 2003]; 37 °C (assay at) [Jordanova 2006, Bonnefond 2008, Tsukahara 2018]; 22 °C (aminoacylation assay at room temperature) [Kapoor 2009]; 37 °C (adhesion assay at) [Ling 2014]
Crystal structure in Homo sapiens: mutant mt-TyrRS-DS4, lacking the C-terminal S4-like domain, in complex with Tyr-AMS, an adenylate analogue, X-ray diffraction structure determination and analysis at 2.2 A resolution, molecular replacement [Bonnefond 2007]
Cloning in Homo sapiens: expression of the enzyme as His-tagged protein in Escherichia coli strain BL21(DE3) [Austin 2002a]; expression of wild-type and mutant enzymes as His-tagged proteins in Escherichia coli [Austin 2002b]; gene TyrS, DNA sequence determination, overexpression as His-tagged enzyme in Escherichia coli BL21 [Jia 2003]; overexpression in Escherichia coli [Bonnefond 2005]; DNA and amino acid sequence determination of wild-type and mutant enzymes, localization of the gene encoding the enzyme on chromosome 1p34-p35, functional complementation of a Saccharomyces cerevisiae TYS1 mutant strain, overview, transient expression of EGFP-tagged wild-type and mutant enzymes in murine neuroblastoma N2a cells [Jordanova 2006]; expression of His-tagged full-length wild-type and truncated mutant enzymes in Escherichia coli [Bonnefond 2007]; mutant human mini-TyrRS constructs are generated using QuikChange site-directed mutagenesis kit and using a plasmid encoding the gene for wild-type human mini-TyrRS as the template for PCR mutagenesis reactions, all proteins are expressed with a C-terminal His-tag to facilitate purification [Kapoor 2009]; tyrS, DNA and amino acid sequence determination and analysis, analysis of two closely related, internally deleted, splice variants of homodimeric human tyrosyl-tRNA synthetase (TyrRS). Detection of the TyrRS transcripts in the cytoplasmic and polyribosomal RNA is carried out by PCR using primers targeting the 5'-UTR/exon1 and exon5/exon6 regions of the TyrRS gene (FP and RP2). Recombinant expression of splice variants in Jurkat T, THP-1, or HEK-293T cells, and recombinant expression of splice variants as thioredoxin-His-tagged proteins in Escherichia coli strain BL21(DE3), removal of the tag by protease-3C, followed by gel filtration [Wei 2016]; recombinant expression of N-terminally His6-tagged enzyme in Escherichia coli strain BL21(DE3) [Tsukahara 2018]
Purification in Homo sapiens: recombinant His-Tagged enzyme form Escherichia coli strain BL21(DE3), removal of the N-terminal His-tag [Austin 2002a]; recombinant wild-type and mutant His-tagged enzymes [Austin 2002b]; recombinant His-tagged enzyme from Escherichia coli strain BL21, 4.2fold [Jia 2003]; recombinant His-tagged full-length wild-type and mutant mitochondrial enzymes, and truncated mutant mt-TyrRS-DS4 mitochondrial enzyme from Escherichia coli by nickel affinity chromatography [Bonnefond 2007]; by utilizing the His-tag [Kapoor 2009, Storkebaum 2009]; recombinant thioredoxin-His-tagged enzyme splice variants from Escherichia coli strain BL21(DE3) by nickel affinity chromatography [Wei 2016]; recombinant His6-tagged enzyme from Escherichia coli strain BL21(DE3) by nickel affinity chromatography [Tsukahara 2018]
Application in Homo sapiens: pharmacology (design of antimicrobials that target the bacterial enzyme of Bacillus stearothermophilus making use of the differences between the actives sites of the 2 enzymes) [Austin 2002a]; medicine (some mammalian synthetases develop cytokine functions possibly linked to disease-causing mutations in tRNA synthetases) [Kapoor 2009]; medicine (dominant-intermediate Charcot-Marie-Tooth neuropathy, DI-CMT, is characterized by axonal degeneration and demyelination of peripheral motor and sensory neurons, three dominant mutations in the YARS gene, encoding tyrosyl-tRNA synthetase, have so far been associated with DI-CMT type C) [Storkebaum 2009]; medicine (recombinant hTyrRS might be a useful therapeutic agent for chemotherapy-induced thrombocytopenia. Intraperitoneal administration of at least 0.01 mg/day recombinant hTyrRS for 7 days significantly prevents the decrease in platelets 8 days after cyclophosphamide injection) [Ling 2014]
Names used in Homo sapiens: Tyrosyl-tRNA synthetase [Ewalt 2002, Austin 2002a, Austin 2002b, Jia 2003, Jordanova 2006, Bonnefond 2008, Kapoor 2009, Storkebaum 2009, Vo 2011, Savytskyi 2013, Ling 2014, Wei 2016, Tsukahara 2018]; TyrRS [Ewalt 2002, Austin 2002a, Austin 2002b, Jia 2003, Bonnefond 2005, Kapoor 2009, Storkebaum 2009, Vo 2011, Savytskyi 2013, Ling 2014, Wei 2016, Tsukahara 2018]; YARS [Jordanova 2006]; mitochondrial tyrosyl-tRNA synthetase [Bonnefond 2007]; mt-TyrRS [Bonnefond 2007]; hTyrRS [Ling 2014, Tsukahara 2018]

Protein in Geobacillus stearothermophilus: studied in [Bhat 1982, Jones 1985, Brown 1985, Ward 1988a, Ward 1988b, Reid 1973, Avis 1993, First 1993a, First 1993b, First 1993c, Wells 1991, Fothergill 1991, First 1995, Garcia 1990, De Prat 1993, Koch 1974, Irwin 1976, Monteilhet 1978, Brown 1999, Austin 2002b, Xin 2000, Sharma 2009]; strain ATCC 12980 [Airas 1999]; mechanism of evolution [Park 1998]; tyrS (P00952) [Brown 2011]
Reaction and mechanism in Geobacillus stearothermophilus: ATP + L-tyrosine + tRNATyr = AMP + diphosphate + L-tyrosyl-tRNATyr (the adenine ring is important to the binding of tyrosinyl adenylate to the enzyme, important water-mediated hydrogen interactions) [Brown 1999]; ATP + L-tyrosine + tRNATyr = AMP + diphosphate + L-tyrosyl-tRNATyr (the 230KFGKT234 sequence, termed the KMSKS motif, participates in catalysis of the tyrosine activation reaction, specifically Lys230, Lys233, and Thr234 stabilize the transition state by interacting with the diphosphate moiety of the ATP cofactor) [Austin 2002b]; ATP + L-tyrosine + tRNATyr = AMP + diphosphate + L-tyrosyl-tRNATyr (mechanism, residues Asp78, Tyr169, Gln173, Asp194, and Gln195 are involved in catalysis) [Xin 2000]
Natural substrates and products in Geobacillus stearothermophilus: ATP + tyrosine + tRNATyr -> AMP + Tyr-tRNATyr + diphosphate [Airas 1999, Park 1998]; ATP + tyrosine + tRNATyr -> AMP + Tyr-tRNATyr + diphosphate (enzyme plays a key role in protein biosynthesis) [Brown 1999]; ATP + tyrosine + tRNATyr <=> AMP + Tyr-tRNATyr + diphosphate [Austin 2002b, Xin 2000]; ATP + L-tyrosine + tRNATyr -> AMP + diphosphate + L-tyrosyl-tRNATyr [Sharma 2009, Brown 2011]
Substrates and products in Geobacillus stearothermophilus: ATP + tyrosine + tRNATyr -> AMP + Tyr-tRNATyr + diphosphate (phosphorothioate analogs of ATP) [Garcia 1990]; AMP + diphosphate -> ATP [Koch 1974]; ATP + tyrosine + tRNATyr -> AMP + Tyr-tRNATyr + diphosphate (Na2ATP2-, specific for tyrosine as amino acid) [Koch 1974]; ATP + tyrosine + tRNATyr -> AMP + Tyr-tRNATyr + diphosphate (tRNATyr substrate from Escherichia coli) [Airas 1999]; ATP + tyrosine + tRNATyr -> AMP + Tyr-tRNATyr + diphosphate (extreme high fidelity in charging the tRNA with an amino acid) [Brown 1999]; ATP + tyrosine + tRNATyr <=> AMP + Tyr-tRNATyr + diphosphate (2-step reaction mechanism, 1. activation of the amino acid by MgATP2- to form an enzyme-bound aminoacyl-adenylate intermediate, 2. transfer of the amino acid to the 3'-end of its cognate tRNATyr) [Austin 2002b]; ATP + tyrosine + tRNATyr <=> AMP + Tyr-tRNATyr + diphosphate (2-step reaction: 1. tyrosine activation to form the tyrosinyl-adenylate intermediate, 2. transfer of tyrosine from the tyrosinyl-adenylate intermediate to the tRNATyr) [Xin 2000]
Cofactors in Geobacillus stearothermophilus: ATP [Brown 1999, Park 1998, Xin 2000, Sharma 2009]; ATP (dependent on, MgATP2-) [Austin 2002b]
Metals and ions in Geobacillus stearothermophilus: Mg2+ (required, shows regulatory function) [Airas 1999]; Mg2+ (required) [Brown 1999, Xin 2000]; Mg2+ (required, MgATP2-) [Austin 2002b]; Mg2+ [Sharma 2009]
Inhibitors (-) in Geobacillus stearothermophilus: AMP (inhibition is weakened by chloride) [Airas 1999]; chloride (inhibition in presence of 1 mM free Mg2+, no inhibition in presence of 10 mM free Mg2+) [Airas 1999]; diphosphate (inhibition is strengthened by chloride) [Airas 1999]; sulfate (inhibition in presence of 1 mM free Mg2+) [Airas 1999]; L-tyrosinyl 1,4-anhydro-D-ribitol-5-O-phosphate [Brown 1999]; L-tyrosinyl 1-beta-naphthyl-1,4-anhydro-D-ribitol-5-O-phosphate [Brown 1999]; L-tyrosinyl N6-benzoyl adenylate [Brown 1999]; L-tyrosinyl uridine-5'-O-phosphate (25% inhibition at 0.1 mM) [Brown 1999]; L-tyrosinyl-2',3'-O-isopropylidene adenylate [Brown 1999]; L-tyrosinyl-2'-deoxy adenylate [Brown 1999]; L-tyrosinyl-3'-deoxy adenylate [Brown 1999]; tyrosinyl adenylate [Brown 1999]
Ki in Geobacillus stearothermophilus: inhibition kinetics [Airas 1999]; 0.048 mM for diphosphate (in presence of 150 mM KCl, and in presence of 1 mM free Mg2+, pH 7.4, 30°C) [Airas 1999]; 0.1 mM for diphosphate (in presence of 50 mM KCl, and in presence of 1 mM free Mg2+, pH 7.4, 30°C) [Airas 1999]; 0.23 mM for diphosphate (in absence of KCl, and in presence of 1 mM free Mg2+, pH 7.4, 30°C) [Airas 1999]; 0.32 mM for AMP (in absence of KCl, and in presence of 1 mM free Mg2+, pH 7.4, 30°C) [Airas 1999]; 0.5 mM for AMP (in presence of 50 mM KCl, and in presence of 1 mM free Mg2+, pH 7.4, 30°C) [Airas 1999]; 2.15 mM for AMP (in presence of 150 mM KCl, and in presence of 1 mM free Mg2+, pH 7.4, 30°C) [Airas 1999]; 0.0000063 mM for tyrosinyl adenylate (pH 7.9, 37°C) [Brown 1999]; 0.0000093 mM for L-tyrosinyl-2',3'-O-isopropylidene adenylate (pH 7.9, 37°C) [Brown 1999]; 0.00068 mM for L-tyrosinyl N6-benzoyl adenylate (pH 7.9, 37°C) [Brown 1999]; 0.0057 mM for L-tyrosinyl 1-beta-naphthyl-1,4-anhydro-D-ribitol-5-O-phosphate (pH 7.9, 37°C) [Brown 1999]; 0.018 mM for L-tyrosinyl-2'-deoxy adenylate (pH 7.9, 37°C) [Brown 1999]; 0.036 mM for L-tyrosinyl-3'-deoxy adenylate (pH 7.9, 37°C) [Brown 1999]; 0.076 mM for L-tyrosinyl 1,4-anhydro-D-ribitol-5-O-phosphate (pH 7.9, 37°C) [Brown 1999]
KM in Geobacillus stearothermophilus: kinetics [Avis 1993, Wells 1991, Airas 1999]; role of threonine 234 in catalysis [First 1993a]; role of lysine 233 in catalysis [First 1993b]; kinetic analysis of mutation [First 1993c]; role of a mobile loop, corresponding to KMSKS signature sequence in catalytic mechanism [First 1995]; 0.0014 mM for L-tyrosine (mutant M55L, pH 7.8, 25°C) [Park 1998]; 0.0018 mM for L-tyrosine (mutant I52L, pH 7.8, 25°C) [Park 1998]; 0.0021 mM for L-tyrosine (wild-type enzyme and mutant L105V, pH 7.8, 25°C) [Park 1998]; 2 mM for ATP (mutant M55L, pH 7.8, 25°C) [Park 1998]; 2.1 mM for ATP (wild-type enzyme, pH 7.8, 25°C) [Park 1998]; 2.4 mM for ATP (mutant I52L, pH 7.8, 25°C) [Park 1998]; 2.7 mM for ATP (mutant L105V, pH 7.8, 25°C) [Park 1998]; energy profiles for wild-type and mutant enzymes, kinetics for the second reaction step: wild-type enzyme and mutants D78A, Y169A, Q173A, D194A, and Q195A, kinetics for the first reaction step: wild-type enzyme, and mutants D194A and Q195A [Xin 2000]
kcat in Geobacillus stearothermophilus: 2.5 s-1 for L-tyrosine (mutant M55L, pH 7.8, 25°C) [Park 1998]; 3.6 s-1 for L-tyrosine (mutant I52L, pH 7.8, 25°C) [Park 1998]; 4.6 s-1 for ATP (mutant M55L, pH 7.8, 25°C) [Park 1998]; 4.9 s-1 for L-tyrosine (mutant L105V, pH 7.8, 25°C) [Park 1998]; 5.4 s-1 for L-tyrosine (wild-type enzyme, pH 7.8, 25°C) [Park 1998]; 6.8 s-1 for ATP (mutant I52L, pH 7.8, 25°C) [Park 1998]; 7.7 s-1 for ATP (wild-type enzyme, pH 7.8, 25°C) [Park 1998]; 12 s-1 for ATP (mutant L105V, pH 7.8, 25°C) [Park 1998]
Specific activity in Geobacillus stearothermophilus: 1.8 µmol/min/mg (purified enzyme) [Airas 1999]

References:
[Bhat 1982] Bhat, T.N.; Blow, D.M.; Brick, P. Tyrosyl-tRNA synthetase forms a mononucleotide-binding old (1982), J. Mol. Biol., 158, 699-709.
[Jones 1985] Jones, D.H.; McMillan, A.J.; Fersht, A.R. Reversible dissociation of dimeric tyrosyl-tRNA synthetase by mutagenesis at the subunit interface (1985), Biochemistry, 24, 5852-5857.
[Brown 1985] Brown, K.A.; Vrielink, A.; Blow, D.M. Crystal structure of two factitious mutants of tyrosyl-tRNA synthetase (1985), Biochem. Soc. Trans., 14, 1228-1229.
[Ward 1988a] Ward, W.H.J.; Fersht, A.R. Asymmetry of tyrosyl-tRNA synthetase in solution (1988), Biochemistry, 27, 1041-1049.
[Ward 1988b] Ward, W.H.J.; Fersht, A.R. Tyrosyl-tRNA synthetase acts as an asymetric dimer in charging tRNA. A rationale for half-of-the-sites activity (1988), Biochemistry, 27, 5525-5530.
[Reid 1973] Reid, B.R.; Koch, G.L.E.; Boulanger, Y.; Hartley, B.S.; Blow, D.M. Crystallization and preliminary X-ray diffraction studies on tyrosyl-transfer RNA synthetase from Bacillus stearothermophilus (1973), J. Mol. Biol., 80, 199-201.
[Avis 1993] Avis, J.M.; Day, A.G.; Garcia, G.A.; Fersht, A.R. Reaction of modified and unmodified tRNATyr substrates with tyrosyl-tRNA synthetase (Bacillus stearothermophilus) (1993), Biochemistry, 32, 5312-5320.
[First 1993a] First, E.A.; Fersht, A.R. Involvement of threonine 234 in catalysis of threonyl adenylate formation by tyrosyl-tRNA synthetase (1993), Biochemistry, 32, 13644-13650.
[First 1993b] First, E.A.; Fersht, A.R. Mutation of lysine 233 to alanine introduces positive cooperativity into tyrosyl-tRNA synthetase (1993), Biochemistry, 32, 13651-13657.
[First 1993c] First, E.A.; Fersht, A.R. Mutational and kinetic analysis of a mobile loop in tyrosyl-tRNA synthetase (1993), Biochemistry, 32, 13658-13663.
[Wells 1991] Wells, T.N.C.; Knill-Jones, J.W.; Gray, T.E.; Fersht, A.R. Kinetic and thermodynamic properties of wild-type and engineered mutants of tyrosyl-tRNA synthetase analyzed by pyrophosphate exchange kinetics (1991), Biochemistry, 30, 5151-5156.
[Fothergill 1991] Fothergill, M.D.; Fersht, A.R. Correlations between kinetics and X-ray analyses of engineered enzymes - crystal structures of mutants Cys-->Gly35 and Tyr-->Phe34 of tyrosyl-tRNA synthetase (1991), Biochemistry, 30, 5157-5164.
[First 1995] First, E.; Fersht, A.R. Analysis of the role of the KMSKS loop in the catalytic mechanism of the tyrosyl-tRNA synthetase using multimutant cycles (1995), Biochemistry, 34, 5030-5043.
[Garcia 1990] Garcia, G.A.; Leatherbarrow, R.J.; Eckstein, F.; Fersht, A.R. Metal ion dependence of phosphorothioate ATP analogues in the Bacillus stearothermophilus tyrosyl-tRNA synthetase reaction (1990), Biochemistry, 29, 1643-1648.
[De Prat 1993] De Prat, G.; Duckworth, H.W.; Fersht, A.R. Modification of amino acid specificity of tyrosyl-tRNA synthetase by protein engineering (1993), FEBS Lett., 318, 167-171.
[Koch 1974] Koch, G.L.E. Tyrosyl transfer ribonucleic acid synthetase from Bacillus stearothermophilus. Preparation and properties of the crystallizable enzyme (1974), Biochemistry, 13, 2307-2312.
[Irwin 1976] Irwin, M.J.; Nyborg, J.; Reid, B.R.; Blow, D.M. The crystal structure of tyrosyl-transfer RNA synthetase at 2.7 A resolution (1976), J. Mol. Biol., 105, 577-586.
[Monteilhet 1978] Monteilhet, C.; Blow, D.M. Binding of tyrosine, adenosine triphosphate and analogues to crystalline tyrosyl transfer RNA synthetase (1978), J. Mol. Biol., 122, 407-417.
[Ewalt 2002] Ewalt, K.L.; Schimmel, P. Activation of angiogenic signaling pathways by two human tRNA synthetases (2002), Biochemistry, 41, 13344-13349.
[Airas 1999] Airas, R.K. Chloride affects the interaction between tyrosyl-tRNA synthetase and tRNA (1999), Biochim. Biophys. Acta, 1472, 51-61.
[Brown 1999] Brown, P.; Richardson, C.M.; Mensah, L.M.; O'Hanlon, P.J.; Osborne, N.F.; Pope, A.J.; Walker, G. Molecular recognition of tyrosinyl adenylate analogues by prokaryotic tyrosyl tRNA synthetases (1999), Bioorg. Med. Chem., 7, 2473-2485.
[Park 1998] Park, Y.C.; Bedouelle, H. Dimeric tyrosyl-tRNA synthetase from Bacillus stearothermophilus unfolds through a monomeric intermediate. A quantitative analysis under equilibrium conditions (1998), J. Biol. Chem., 273, 18052-18059.
[Austin 2002a] Austin, J.; First, E.A. Catalysis of tyrosyl-adenylate formation by the human tyrosyl-tRNA synthetase (2002), J. Biol. Chem., 277, 14812-14820.
[Austin 2002b] Austin, J.; First, E.A. Comparison of the catalytic roles played by the KMSKS motif in the human and Bacillus stearothermophilus trosyl-tRNA synthetases (2002), J. Biol. Chem., 277, 28394-28399.
[Xin 2000] Xin, Y.; Li, W.; First, E.A. Stabilization of the transition state for the transfer of tyrosine to tRNATyr by tyrosyl-tRNA synthetase (2000), J. Mol. Biol., 303, 299-310.
[Jia 2003] Jia, J.; Li, B.; Jin, Y.; Wang, D. Expression, purification, and characterization of human tyrosyl-tRNA synthetase (2003), Protein Expr. Purif., 27, 104-108.
[Bonnefond 2005] Bonnefond, L.; Fender, A.; Rudinger-Thirion, J.; Giege, R.; Florentz, C.; Sissler, M. Toward the full set of human mitochondrial aminoacyl-tRNA synthetases: characterization of AspRS and TyrRS (2005), Biochemistry, 44, 4805-4816.
[Jordanova 2006] Jordanova, A.; Irobi, J.; Thomas, F.P.; Van Dijck, P.; Meerschaert, K.; Dewil, M.; Dierick, I.; Jacobs, A.; De Vriendt, E.; Guergueltcheva, V.; Rao, C.V.; Tournev, I.; Gondim, F.A.; DHooghe, M.; Van Gerwen, V.; Callaerts, P.; Van Den Bosch, L.; Timmermans, J.P.; Robberecht, W.; Gettemans, J.; The, T.h.e.v. Disrupted function and axonal distribution of mutant tyrosyl-tRNA synthetase in dominant intermediate Charcot-Marie-Tooth neuropathy (2006), Nat. Genet., 38, 197-202.
[Bonnefond 2007] Bonnefond, L.; Frugier, M.; Touze, E.; Lorber, B.; Florentz, C.; Giege, R.; Sauter, C.; Rudinger-Thirion, J. Crystal structure of human mitochondrial tyrosyl-tRNA synthetase reveals common and idiosyncratic features (2007), Structure, 15, 1505-1516.
[Bonnefond 2008] Bonnefond, L.; Florentz, C.; Giege, R.; Rudinger-Thirion, J. Decreased aminoacylation in pathology-related mutants of mitochondrial tRNATyr is associated with structural perturbations in tRNA architecture (2008), RNA, 14, 641-648.
[Kapoor 2009] Kapoor, M.; Otero, F.J.; Slike, B.M.; Ewalt, K.L.; Yang, X.L. Mutational separation of aminoacylation and cytokine activities of human tyrosyl-tRNA synthetase (2009), Chem. Biol., 16, 531-539.
[Sharma 2009] Sharma, G.; First, E. Thermodynamic analysis reveals a temperature-dependent change in the catalytic mechanism of Bacillus stearothermophilus tyrosyl-tRNA synthetase (2009), J. Biol. Chem., 284, 4179-4190.
[Storkebaum 2009] Storkebaum, E.; Leitao-Goncalves, R.; Godenschwege, T.; Nangle, L.; Mejia, M.; Bosmans, I.; Ooms, T.; Jacobs, A.; Van Dijck, P.; Yang, X.L.; Schimmel, P.; Norga, K.; Timmerman, V.; Callaerts, P.; Jordanova, A. Dominant mutations in the tyrosyl-tRNA synthetase gene recapitulate in Drosophila features of human Charcot-Marie-Tooth neuropathy (2009), Proc. Natl. Acad. Sci. USA, 106, 11782-11787.
[Vo 2011] Vo, M.N.; Yang, X.L.; Schimmel, P. Dissociating quaternary structure regulates cell-signaling functions of a secreted human tRNA synthetase (2011), J. Biol. Chem., 286, 11563-11568.
[Savytskyi 2013] Savytskyi, O.V.; Yesylevskyy, S.O.; Kornelyuk, A.I. Asymmetric structure and domain binding interfaces of human tyrosyl-tRNA synthetase studied by molecular dynamics simulations (2013), J. Mol. Recognit., 26, 113-120.
[Brown 2011] Brown, K. A brief perspective of the determination of crystal structures of site-directed mutants of tyrosyl-tRNA synthetase (2011), Protein Eng., 24, 229-231.
[Ling 2014] Ling, Z.; Yanling, Z.; Zhe, F.; Kui, C.; Xiushi, Z.; Min, Y.; Wei, M. Recombinant human tyrosyl-tRNA synthetase, a novel thrombopoietic agent (2014), Eur. J. Pharmacol., 738, 293-300 .
[Wei 2016] Wei, Z.; Xu, Z.; Liu, X.; Lo, W.S.; Ye, F.; Lau, C.F.; Wang, F.; Zhou, J.J.; Nangle, L.A.; Yang, X.L.; Zhang, M.; Schimmel, P. Alternative splicing creates two new architectures for human tyrosyl-tRNA synthetase (2016), Nucleic Acids Res., 44, 1247-1255 .
[Tsukahara 2018] Tsukahara, T.; Yamagishi, S.; Neyama, H.; Ueda, H. Tyrosyl-tRNA synthetase A potential kyotorphin synthetase in mammals (2018), Peptides, 101, 60-68 .